Caption: A model hypothesizing the role of OsGSK5 in integrating salt stress responses to starch metabolism. Upon perception of salt, an ABA- and/or BR-dependent salt signaling pathway relays the signal to OsGSK5 by enhancing either its expression level and/or its activity (Step 1). OsGSK5, presumably localized to the amyloplast, then phosphorylates SS and increases its starch synthesis activity (Step 2). It is widely accepted that phosphorylation is an important mechanism in the regulation of starch metabolism. Another potential phosphorylation target of OsGSK5 may be cytosolic G6PD, resulting in its ROS detoxification activity (Step 3). For clarity, other subcellular compartments are not shown. Processes with questions marks are unproven or speculative.
Paper: How rice Glycogen Synthase Kinase-like 5 (OsGSK5) integrates salinity stress response to source-sink adaptation: A proposed model. Maysaya Thitisaksakul, et al. Plant Signal Behav. 2017;12(12):e1403708. PMC5792128, F1
Pathway figure: A model hypothesizing the role of OsGSK5 in integrating salt stress responses to starch metabolism
